MNXR105298: Peplys synthesis

Reaction: Peptidyl-L-lysine = L-lysine
Not balanced or not checked.
Compounds:
- Peptidyl-L-lysine (MNXM12612; biggM:peplys), C7H13N3O2*2, charge 0, SMILES [*]NC(=O)[C@H](CCCCN)NC([*])=O
- L-lysine (MNXM1364268; chebi:32551), C6H15N2O2, charge 1, SMILES [NH3+]CCCC[C@H]([NH3+])C(=O)[O-]

The same reaction in each source database:
- BiGG peplys_synthesis (Peplys synthesis): Peptidyl-L-lysine = L-Lysine
